MNXR122859: Petrosel-2-enoyl-[acyl-carrier protein] reductase (NADPH, B-specific)

Reaction: a (2E,6Z)-octadecadienoyl-[acp] (MNXM12623) + H(+) (MNXM1) + NADPH (MNXM738702) = a petroselinoyl-[acp] (MNXM12624) + NADP(+) (MNXM5)
Mass and charge balanced.
Compounds:
- a (2E,6Z)-octadecadienoyl-[acp] (MNXM12623; metacycM:Petrosel-2-enoyl-ACPs), C32H55N3O9PS*2, charge -1, SMILES [*]N[C@@H](COP(=O)([O-])OCC(C)(C)[C@@H](O)C(=O)NCCC(=O)NCCSC(=O)/C=C/CC/C=C\CCCCCCCCCCC)C([*])=O
- H(+) (MNXM1; mnx:PROTON), H, charge 1, SMILES [H+]
- NADPH (MNXM738702; chebi:57783), C21H26N7O17P3, charge -4, SMILES NC(=O)C1=CN([C@@H]2O[C@H](COP(=O)([O-])OP(=O)([O-])OC[C@H]3O[C@@H](N4C=NC5=C4N=CN=C5N)[C@H](OP(=O)([O-])[O-])[C@@H]3O)[C@@H](O)[C@H]2O)C=CC1
- a petroselinoyl-[acp] (MNXM12624; metacycM:Petroselinoyl-ACPs), C32H57N3O9PS*2, charge -1, SMILES [*]N[C@@H](COP(=O)([O-])OCC(C)(C)[C@@H](O)C(=O)NCCC(=O)NCCSC(=O)CCCC/C=C\CCCCCCCCCCC)C([*])=O
- NADP(+) (MNXM5; chebi:58349), C21H25N7O17P3, charge -3, SMILES NC(=O)C1=CC=C[N+]([C@@H]2O[C@H](COP(=O)([O-])OP(=O)([O-])OC[C@H]3O[C@@H](N4C=NC5=C4N=CN=C5N)[C@H](OP(=O)([O-])[O-])[C@@H]3O)[C@@H](O)[C@H]2O)=C1
EC numbers: 1.3.1; 1.3.1.-

The same reaction in each source database:
- MetaCyc RXN-9554 (Petrosel-2-enoyl-[acyl-carrier protein] reductase (NADPH, B-specific); Petrosel-2-enoyl acyl-carrier-protein reductase; Petrosel-2-enoyl-ACP reductase): a petroselinoyl-[acp] + NADP+ <= a (2E,6Z)-octadecadienoyl-[acp] + NADPH + H+
- ModelSEED rxn25659 (Petrosel-2-enoyl acyl-carrier-protein reductase; Petrosel-2-enoyl-ACP reductase; Petrosel-2-enoyl-[acyl-carrier protein] reductase (NADPH, B-specific); RXN-9554.c): NADP + Petroselinoyl-ACPs = NADPH + H+ + Petrosel-2-enoyl-ACPs
